Reaction catalysed:
- Hg + NADP(+) + H(+) = Hg(2+) + NADPH
Rhea reactions: Hg + NADP(+) + H(+) = Hg(2+) + NADPH (RHEA:23856)
Cofactors recorded on its proteins: FAD (14)

Swiss-Prot proteins (14 in 14 organisms):
- Acidithiobacillus ferrooxidans (Thiobacillus ferrooxidans): merA (P17239)
- Acinetobacter calcoaceticus: merA (Q52109)
- Alcaligenes sp: merA (P94188)
- Bacillus cereus: merA (P16171)
- Enterobacter agglomerans (Erwinia herbicola) (Pantoea agglomerans): merA (P94702)
- Lysinibacillus sphaericus (Bacillus sphaericus): merA (D9J041)
- Pseudomonas aeruginosa: merA (P00392)
- Pseudomonas fluorescens: merA (Q51772)
- Serratia marcescens: merA (P08662)
- Shewanella putrefaciens (Pseudomonas putrefaciens): merA (Q54465)
- Shigella flexneri: merA (P08332)
- Staphylococcus aureus: merA (P0A0E5)
- Staphylococcus epidermidis (strain ATCC 12228 / FDA PCI 1200): merA (P0A0E4)
- Streptomyces lividans: merA (P30341)

This is EC 1.16.1.1, mercury(II) reductase.
Other names: mercuric reductase
Class: Oxidoreductases (EC 1.-.-.-) > Oxidizing metal ions (EC 1.16.-.-) > With NAD(+) or NADP(+) as acceptor (EC 1.16.1.-)
